Dysregulation of BMP-ALK1-Smad4 signaling in HHTs
The Roles of TGF-β Signaling in Cerebrovascular Diseases. Yizhe Zhang, et al. Front Cell Dev Biol. 2020;8:567682. PMC7530326, FIGURE 3

Dysregulation of BMP-ALK1-Smad4 signaling in HHTs. The mutant components within the BMP-ALK1 pathway including BMP9, ALK1, Endoglin, and SMAD4 are unable to suppress the transcription of CK2. Therefore, PTEN is phosphorylated by CK2 and loss the capacity to inhibit the PI3K/Akt pathway, which result in dysdifferentiation, disorganization, dilation and subsequent AVMs in cerebrovasculatures. Besides, AVMs-caused hypoxia increases the level of VEGFA, which subsequently binds VEGFR2 to active downstream PI3K/Akt signaling to aggravate the pathological process of AVMs. In addition, mutant SMAD4 increases the expression of angiopoietin-2 (Angpt2), leading to AVMs.

Text mining of the figure suggests these Homo sapiens genes: HT, VEGFA, SMAD4, PTEN
